Curated chemical-gene interactions, Comparative Toxicogenomics Database (part 4 of 5)
Organism: Rattus norvegicus

- [Cisplatin affects nitric oxide metabolic process] which results in increased abundance of the compound, in Liver, Mitochondria (PMID 33393703)
- [Cisplatin results in increased nitric oxide metabolic process] which results in increased abundance of the compound, in Kidney (PMID 39102946)
- Clofibrate inhibits the reaction [[Sodium Fluoride affects nitric oxide metabolic process] which results in increased abundance of the compound], in Brain (PMID 31710167)
- [[Copper Sulfate results in increased abundance of Copper] which affects nitric oxide metabolic process] which results in increased abundance of the compound, in Brain (PMID 32881150)
- CSF3 protein inhibits the reaction [[Acetaminophen results in increased nitric oxide metabolic process] which results in increased abundance of the compound], in Liver (PMID 33882750)
- Curcumin inhibits the reaction [[Acetaminophen affects nitric oxide metabolic process] which results in increased abundance of the compound], in Liver (PMID 33350580)
- Curcumin inhibits the reaction [[[boldenone undecylenate results in increased abundance of boldenone] which affects nitric oxide metabolic process] which results in increased abundance of the compound], in Prefrontal Cortex (PMID 34719837)
- [Cyclophosphamide affects nitric oxide metabolic process] which results in increased abundance of the compound, in Liver (PMID 33992719, 34748891)
- [Cyclophosphamide affects nitric oxide metabolic process] which results in increased abundance of the compound, in Kidney (PMID 34748891)
- [Cyclosporine affects nitric oxide metabolic process] which results in decreased abundance of the compound, in Kidney (PMID 27596067)
- [cypermethrin affects nitric oxide metabolic process] which results in increased abundance of the compound, in Brain (PMID 32006337)
- [[cypermethrin co-treated with decamethrin co-treated with fenvalerate co-treated with cyhalothrin co-treated with Allethrins] affects nitric oxide metabolic process] which results in increased abundance of the compound, in Testis (PMID 35678313)
- [[cypermethrin co-treated with decamethrin co-treated with fenvalerate co-treated with cyhalothrin co-treated with Allethrins] affects nitric oxide metabolic process] which results in increased abundance of the compound, in Prostate (PMID 35678313)
- [[cypermethrin co-treated with decamethrin co-treated with fenvalerate co-treated with cyhalothrin co-treated with Allethrins] affects nitric oxide metabolic process] which results in increased abundance of the compound, in Liver (PMID 35678313)
- [[cypermethrin co-treated with decamethrin co-treated with fenvalerate co-treated with cyhalothrin co-treated with Allethrins] affects nitric oxide metabolic process] which results in increased abundance of the compound, in Lung (PMID 35678313)
- [[cypermethrin co-treated with decamethrin co-treated with fenvalerate co-treated with cyhalothrin co-treated with Allethrins] affects nitric oxide metabolic process] which results in increased abundance of the compound, in Kidney (PMID 35678313)
- cypermethrin promotes the reaction [[Chlorpyrifos affects nitric oxide metabolic process] which results in increased abundance of the compound], in Brain (PMID 32006337)
- Cysteine inhibits the reaction [[Valproic Acid affects nitric oxide metabolic process] which results in increased abundance of the compound], in Cerebral Cortex (PMID 28988495)
- [deoxynivalenol affects nitric oxide metabolic process] which results in increased abundance of the compound, in Pituitary Gland, Cell Line, Tumor (PMID 34673182)
- Dexamethasone inhibits the reaction [[Tobacco Smoke Pollution affects nitric oxide metabolic process] which results in decreased abundance of the compound], in Lung (PMID 32812458)
- Dexamethasone promotes the reaction [Losartan inhibits the reaction [[Tobacco Smoke Pollution affects nitric oxide metabolic process] which results in decreased abundance of the compound]], in Lung (PMID 32812458)
- [diallyl trisulfide affects nitric oxide metabolic process] which results in decreased abundance of the compound, in Liver (PMID 25062976)
- diallyl trisulfide inhibits the reaction [[Arsenic affects nitric oxide metabolic process] which results in increased abundance of the compound], in Liver (PMID 25062976)
- [Dichlorvos affects nitric oxide metabolic process] which results in increased abundance of the compound, in Liver (PMID 39733793)
- [Dietary Fats affects nitric oxide metabolic process] which results in increased abundance of the compound, in Liver (PMID 32048413)
- [[Dietary Fats co-treated with Sucrose] affects nitric oxide metabolic process] which results in decreased abundance of the compound, in Serum (PMID 39986364)
- [[Dietary Fats co-treated with Sucrose] affects nitric oxide metabolic process] which results in decreased abundance of the compound, in Tissues (PMID 39986364)
- [Dietary Fats results in increased nitric oxide metabolic process] which results in decreased abundance of the compound, in Urine (PMID 31489946)
- diphenyldiselenide inhibits the reaction [[Cisplatin affects nitric oxide metabolic process] which results in increased abundance of the compound], in Liver (PMID 32860823)
- diphenyldiselenide inhibits the reaction [[Streptozocin affects nitric oxide metabolic process] which results in increased abundance of the compound], in Serum (PMID 33639173)
- diphenyldiselenide inhibits the reaction [[Streptozocin affects nitric oxide metabolic process] which results in increased abundance of the compound], in Kidney (PMID 33639173)
- [Doxorubicin affects nitric oxide metabolic process] which results in increased abundance of the compound, in Kidney (PMID 32812453)
- [Doxorubicin results in increased nitric oxide metabolic process] which results in increased abundance of the compound, in Liver (PMID 33827303)
- [Doxorubicin results in increased nitric oxide metabolic process] which results in increased abundance of the compound, in Kidney (PMID 33827303)
- ebselen inhibits the reaction [[Cisplatin affects nitric oxide metabolic process] which results in increased abundance of the compound], in Liver (PMID 32860823)
- Edaravone inhibits the reaction [[Valproic Acid affects nitric oxide metabolic process] which results in increased abundance of the compound], in Lung (PMID 34309930)
- [epigallocatechin gallate co-treated with coenzyme Q10] inhibits the reaction [[Cisplatin affects nitric oxide metabolic process] which results in increased abundance of the compound], in Liver, Cytosol (PMID 33393703)
- [epigallocatechin gallate co-treated with coenzyme Q10] inhibits the reaction [[Cisplatin affects nitric oxide metabolic process] which results in increased abundance of the compound], in Liver, Mitochondria (PMID 33393703)
- [Epinephrine affects nitric oxide metabolic process] which results in increased abundance of the compound, in Serum (PMID 29233027)
- [Epirubicin affects nitric oxide metabolic process] which results in increased abundance of the compound, in Hypothalamus (PMID 36822302)
- [Epirubicin affects nitric oxide metabolic process] which results in increased abundance of the compound, in Ovary (PMID 36822302)
- [Epirubicin affects nitric oxide metabolic process] which results in increased abundance of the compound, in Uterus (PMID 36822302)
- [Ethanol affects nitric oxide metabolic process] which results in decreased abundance of the compound, in Serum (PMID 38341112)
- [Ethanol affects nitric oxide metabolic process] which results in increased abundance of the compound, in Hippocampus (PMID 32360496)
- [Ethanol affects nitric oxide metabolic process] which results in increased abundance of the compound, in Cerebellar Cortex, Subcellular Fractions (PMID 33314588)
- Ethanol promotes the reaction [[[manganese chloride results in increased abundance of Manganese] which affects nitric oxide metabolic process] which results in increased abundance of the compound], in Cerebellar Cortex, Subcellular Fractions (PMID 33314588)
- [Eugenol affects nitric oxide metabolic process] which results in increased abundance of the compound, in Kidney (PMID 39793947)
- evodiamine inhibits the reaction [[Nitroglycerin affects nitric oxide metabolic process] which results in increased abundance of the compound], in Serum (PMID 32147481)
- Farnesol inhibits the reaction [[Chlorpyrifos affects nitric oxide metabolic process] which results in increased abundance of the compound], in Kidney (PMID 38849050)
- Fatty Acids, Omega-3 affects the reaction [[Acetaminophen affects nitric oxide metabolic process] which results in increased abundance of the compound], in Liver (PMID 32909844)
- Fatty Acids, Omega-3 inhibits the reaction [[[[nickel chloride results in increased abundance of Nickel] co-treated with [Cadmium Chloride results in increased abundance of Cadmium]] affects nitric oxide metabolic process] which results in increased abundance of the compound], in Liver (PMID 31639282)
- Fatty Acids, Omega-3 inhibits the reaction [[[[nickel chloride results in increased abundance of Nickel] co-treated with [Cadmium Chloride results in increased abundance of Cadmium]] affects nitric oxide metabolic process] which results in increased abundance of the compound], in Kidney (PMID 31639282)
- [Fenitrothion affects nitric oxide metabolic process] which results in increased abundance of the compound, in Fetus, Kidney (PMID 33393722)
- Fenitrothion promotes the reaction [[[Vehicle Emissions results in increased abundance of Particulate Matter] which affects nitric oxide metabolic process] which results in increased abundance of the compound], in Fetus, Kidney (PMID 33393722)
- Flunarizine inhibits the reaction [[Nitroglycerin affects nitric oxide metabolic process] which results in increased abundance of the compound], in Serum (PMID 32147481)
- Fluoxetine inhibits the reaction [[lipopolysaccharide, E coli O55-B5 affects nitric oxide metabolic process] which results in increased abundance of the compound], in Brain, Neuroglia, Cell Line, Transformed (PMID 30529211)
- Fluoxetine promotes the reaction [caryophyllene inhibits the reaction [[lipopolysaccharide, E coli O55-B5 affects nitric oxide metabolic process] which results in increased abundance of the compound]], in Brain, Neuroglia, Cell Line, Transformed (PMID 30529211)
- [Fructose results in increased nitric oxide metabolic process] which results in decreased abundance of the compound, in Kidney (PMID 31233715)
- [furan affects nitric oxide metabolic process] which results in increased abundance of the compound, in Hypothalamus (PMID 32758512)
- [furan affects nitric oxide metabolic process] which results in increased abundance of the compound, in Testis (PMID 32758512)
- [furan affects nitric oxide metabolic process] which results in increased abundance of the compound, in Epididymis (PMID 32758512)
- [Galactose affects nitric oxide metabolic process] which results in increased abundance of the compound, in Testis (PMID 35259467)
- Gallic Acid inhibits the reaction [[Zearalenone affects nitric oxide metabolic process] which results in increased abundance of the compound], in Testis (PMID 34723416)
- Gallic Acid inhibits the reaction [[Zearalenone affects nitric oxide metabolic process] which results in increased abundance of the compound], in Epididymis (PMID 34723416)
- Gallic Acid inhibits the reaction [[Zearalenone affects nitric oxide metabolic process] which results in increased abundance of the compound], in Hypothalamus (PMID 34723416)
- gamma-sitosterol inhibits the reaction [[[Dietary Fats co-treated with Sucrose] affects nitric oxide metabolic process] which results in decreased abundance of the compound], in Serum (PMID 39986364)
- gamma-sitosterol inhibits the reaction [[[Dietary Fats co-treated with Sucrose] affects nitric oxide metabolic process] which results in decreased abundance of the compound], in Tissues (PMID 39986364)
- Glutamine inhibits the reaction [[Fructose results in increased nitric oxide metabolic process] which results in decreased abundance of the compound], in Kidney (PMID 31233715)
- Grape Seed Proanthocyanidins inhibits the reaction [[[Cadmium Chloride results in increased abundance of Cadmium] which affects nitric oxide metabolic process] which results in increased abundance of the compound], in Plasma (PMID 26089033)
- Haloperidol inhibits the reaction [[potassium bromate affects nitric oxide metabolic process] which results in decreased abundance of the compound], in Kidney (PMID 37865952)
- hesperetin inhibits the reaction [[Trinitrobenzenesulfonic Acid affects nitric oxide metabolic process] which results in increased abundance of the compound], in Colon (PMID 33522063)
- Hesperidin inhibits the reaction [[Dichlorvos affects nitric oxide metabolic process] which results in increased abundance of the compound], in Liver (PMID 39733793)
- Imipramine inhibits the reaction [[lipopolysaccharide, E coli O55-B5 affects nitric oxide metabolic process] which results in increased abundance of the compound], in Brain, Neuroglia, Cell Line, Transformed (PMID 30529211)
- Imipramine promotes the reaction [caryophyllene inhibits the reaction [[lipopolysaccharide, E coli O55-B5 affects nitric oxide metabolic process] which results in increased abundance of the compound]], in Brain, Neuroglia, Cell Line, Transformed (PMID 30529211)
- iodopravadoline inhibits the reaction [1,1-dimethylbutyl-1-deoxy-Delta(9)-THC inhibits the reaction [[lipopolysaccharide, E coli O55-B5 affects nitric oxide metabolic process] which results in increased abundance of the compound]], in Brain, Neuroglia, Cell Line, Transformed (PMID 30529211)
- iodopravadoline inhibits the reaction [caryophyllene inhibits the reaction [[lipopolysaccharide, E coli O55-B5 affects nitric oxide metabolic process] which results in increased abundance of the compound]], in Brain, Neuroglia, Cell Line, Transformed (PMID 30529211)
- [Isoproterenol affects nitric oxide metabolic process] which results in increased abundance of the compound, in Myocardium (PMID 35130744)
- kolaviron inhibits the reaction [[Nanotubes, Carbon analog affects nitric oxide metabolic process] which results in increased abundance of the compound], in Liver (PMID 32856799)
- kolaviron inhibits the reaction [[Nanotubes, Carbon analog affects nitric oxide metabolic process] which results in increased abundance of the compound], in Kidney (PMID 32856799)
- [lead acetate affects nitric oxide metabolic process] which results in increased secretion of the compound, in Aorta (PMID 32791093)
- [[lead acetate results in increased abundance of Lead] which affects nitric oxide metabolic process] which results in increased abundance of the compound, in Serum (PMID 35752206)
- [[Lead co-treated with Cadmium co-treated with Mercury co-treated with Arsenic] affects nitric oxide metabolic process] which results in increased abundance of the compound, in Liver (PMID 37676925)
- Linagliptin inhibits the reaction [[Cisplatin results in increased nitric oxide metabolic process] which results in increased abundance of the compound], in Kidney (PMID 39102946)
- Linoleic Acid inhibits the reaction [[amyloid beta-protein (1-42) affects nitric oxide metabolic process] which results in increased abundance of the compound], in Hippocampus (PMID 34111468)
- [lipopolysaccharide, E coli O55-B5 affects nitric oxide metabolic process] which results in increased abundance of the compound, in Brain, Neuroglia, Cell Line, Transformed (PMID 30529211)
- [Lipopolysaccharides results in increased nitric oxide metabolic process] which results in increased abundance of the compound, in Aorta (PMID 38229310)
- Lisinopril inhibits the reaction [[Sodium Fluoride affects nitric oxide metabolic process] which results in increased abundance of the compound], in Brain (PMID 31710167)
- [Losartan co-treated with PD 123319] inhibits the reaction [[lead acetate affects nitric oxide metabolic process] which results in increased secretion of the compound], in Aorta (PMID 32791093)
- Losartan inhibits the reaction [[lead acetate affects nitric oxide metabolic process] which results in increased secretion of the compound], in Aorta (PMID 32791093)
- Losartan inhibits the reaction [[Tobacco Smoke Pollution affects nitric oxide metabolic process] which results in decreased abundance of the compound], in Lung (PMID 32812458)
- Losartan promotes the reaction [Dexamethasone inhibits the reaction [[Tobacco Smoke Pollution affects nitric oxide metabolic process] which results in decreased abundance of the compound]], in Lung (PMID 32812458)
- Lovastatin inhibits the reaction [[Cholesterol, Dietary affects nitric oxide metabolic process] which results in increased abundance of the compound], in Monocytes (PMID 35734936)
- Luteolin inhibits the reaction [[Doxorubicin results in increased nitric oxide metabolic process] which results in increased abundance of the compound], in Liver (PMID 33827303)
- Luteolin inhibits the reaction [[Doxorubicin results in increased nitric oxide metabolic process] which results in increased abundance of the compound], in Kidney (PMID 33827303)
- [[manganese chloride results in increased abundance of Manganese] which affects nitric oxide metabolic process] which results in increased abundance of the compound, in Cerebellar Cortex, Subcellular Fractions (PMID 33314588)
- mangiferin inhibits the reaction [[Methotrexate affects nitric oxide metabolic process] which results in increased abundance of the compound], in Serum (PMID 36249937)
- Metformin inhibits the reaction [[[Dietary Fats co-treated with Sucrose] affects nitric oxide metabolic process] which results in decreased abundance of the compound], in Serum (PMID 39986364)
- Metformin inhibits the reaction [[[Dietary Fats co-treated with Sucrose] affects nitric oxide metabolic process] which results in decreased abundance of the compound], in Tissues (PMID 39986364)
- Metformin inhibits the reaction [[Streptozocin affects nitric oxide metabolic process] which results in increased abundance of the compound], in Serum (PMID 33639173)
- Metformin inhibits the reaction [[Streptozocin affects nitric oxide metabolic process] which results in increased abundance of the compound], in Kidney (PMID 33639173)
- [Methamphetamine affects nitric oxide metabolic process] which results in increased abundance of the compound, in Brain (PMID 33421459)
- [Methotrexate affects nitric oxide metabolic process] which results in increased abundance of the compound, in Liver (PMID 33720507)
- [Methotrexate affects nitric oxide metabolic process] which results in increased abundance of the compound, in Serum (PMID 36249937)
- [methylmercuric chloride affects nitric oxide metabolic process] which results in increased abundance of the compound, in Cerebellum (PMID 34062221)
- [Methylnitrosourea affects nitric oxide metabolic process] which results in decreased abundance of the compound, in Mammary Glands, Animal (PMID 39197506)
- [Nanotubes, Carbon analog affects nitric oxide metabolic process] which results in increased abundance of the compound, in Liver (PMID 32856799)
- [Nanotubes, Carbon analog affects nitric oxide metabolic process] which results in increased abundance of the compound, in Kidney (PMID 32856799)
- naringin inhibits the reaction [[bisphenol A affects nitric oxide metabolic process] which results in decreased abundance of the compound], in Brain (PMID 32810514)
- naringin inhibits the reaction [[bisphenol A affects nitric oxide metabolic process] which results in decreased abundance of the compound], in Eye (PMID 32172062)
- naringin inhibits the reaction [[[bisphenol A co-treated with NG-Nitroarginine Methyl Ester] affects nitric oxide metabolic process] which results in decreased abundance of the compound], in Brain (PMID 32810514)
- naringin inhibits the reaction [[Caffeine affects nitric oxide metabolic process] which results in decreased abundance of the compound], in Kidney (PMID 37865952)
- naringin inhibits the reaction [[NG-Nitroarginine Methyl Ester affects nitric oxide metabolic process] which results in decreased abundance of the compound], in Brain (PMID 32810514)
- naringin inhibits the reaction [[NG-Nitroarginine Methyl Ester affects nitric oxide metabolic process] which results in decreased abundance of the compound], in Eye (PMID 32172062)
- naringin inhibits the reaction [[potassium bromate affects nitric oxide metabolic process] which results in decreased abundance of the compound], in Kidney (PMID 37865952)
- naringin inhibits the reaction [[[potassium bromate co-treated with Caffeine] affects nitric oxide metabolic process] which results in decreased abundance of the compound], in Kidney (PMID 37865952)
- [NG-Nitroarginine Methyl Ester affects nitric oxide metabolic process] which results in decreased abundance of the compound, in Brain (PMID 32810514)
- [NG-Nitroarginine Methyl Ester affects nitric oxide metabolic process] which results in decreased abundance of the compound, in Eye (PMID 32172062)
- [NG-Nitroarginine Methyl Ester affects nitric oxide metabolic process] which results in decreased abundance of the compound, in Plasma (PMID 34797181)
- [NG-Nitroarginine Methyl Ester affects nitric oxide metabolic process] which results in decreased abundance of the compound, in Corpus Striatum (PMID 39577800)
- [NG-Nitroarginine Methyl Ester affects nitric oxide metabolic process] which results in increased abundance of the compound, in Cerebral Cortex (PMID 32772714)
- [NG-Nitroarginine Methyl Ester affects nitric oxide metabolic process] which results in increased abundance of the compound, in Cerebellum (PMID 32772714)
- NG-Nitroarginine Methyl Ester inhibits the reaction [[lead acetate affects nitric oxide metabolic process] which results in increased secretion of the compound], in Aorta (PMID 32791093)
- NG-Nitroarginine Methyl Ester inhibits the reaction [[lipopolysaccharide, E coli O55-B5 affects nitric oxide metabolic process] which results in increased abundance of the compound], in Brain, Neuroglia, Cell Line, Transformed (PMID 30529211)
- [[[nickel chloride results in increased abundance of Nickel] co-treated with [Cadmium Chloride results in increased abundance of Cadmium]] affects nitric oxide metabolic process] which results in increased abundance of the compound, in Liver (PMID 31639282)
- [[[nickel chloride results in increased abundance of Nickel] co-treated with [Cadmium Chloride results in increased abundance of Cadmium]] affects nitric oxide metabolic process] which results in increased abundance of the compound, in Kidney (PMID 31639282)
- [[nickel chloride results in increased abundance of Nickel] which affects nitric oxide metabolic process] which results in increased abundance of the compound, in Liver (PMID 31639282)
- [[nickel chloride results in increased abundance of Nickel] which affects nitric oxide metabolic process] which results in increased abundance of the compound, in Kidney (PMID 31639282)
- [Nitroglycerin affects nitric oxide metabolic process] which results in increased abundance of the compound, in Serum (PMID 32147481)
- Omeprazole inhibits the reaction [[Ethanol affects nitric oxide metabolic process] which results in decreased abundance of the compound], in Serum (PMID 38341112)
- [Paraquat affects nitric oxide metabolic process] which results in increased abundance of the compound, in Lung (PMID 24523768)
- [Paraquat affects nitric oxide metabolic process] which results in increased abundance of the compound, in Kidney (PMID 24523768)
- [Paraquat affects nitric oxide metabolic process] which results in increased abundance of the compound, in Liver (PMID 24523768)
- paricalcitol inhibits the reaction [[Doxorubicin affects nitric oxide metabolic process] which results in increased abundance of the compound], in Kidney (PMID 32812453)
- PD 123319 inhibits the reaction [[lead acetate affects nitric oxide metabolic process] which results in increased secretion of the compound], in Aorta (PMID 32791093)
- [Pentylenetetrazole affects nitric oxide metabolic process] which results in increased abundance of the compound, in Hippocampus (PMID 33771525)
- [Pentylenetetrazole affects nitric oxide metabolic process] which results in increased abundance of the compound, in Cerebral Cortex (PMID 33771525)
- Plant Extracts inhibits the reaction [[Thiamethoxam affects nitric oxide metabolic process] which results in increased abundance of the compound], in Serum (PMID 34181816)
- Plant Preparations inhibits the reaction [[Fenitrothion affects nitric oxide metabolic process] which results in increased abundance of the compound], in Fetus, Kidney (PMID 33393722)
- Plant Preparations inhibits the reaction [Fenitrothion promotes the reaction [[[Vehicle Emissions results in increased abundance of Particulate Matter] which affects nitric oxide metabolic process] which results in increased abundance of the compound]], in Fetus, Kidney (PMID 33393722)
- Plant Preparations inhibits the reaction [[Vehicle Emissions results in increased abundance of Particulate Matter] promotes the reaction [[Fenitrothion affects nitric oxide metabolic process] which results in increased abundance of the compound]], in Fetus, Kidney (PMID 33393722)
- Plant Preparations inhibits the reaction [[[Vehicle Emissions results in increased abundance of Particulate Matter] which affects nitric oxide metabolic process] which results in increased abundance of the compound], in Fetus, Kidney (PMID 33393722)
- [potassium bromate affects nitric oxide metabolic process] which results in decreased abundance of the compound, in Kidney (PMID 37865952)
- [[potassium bromate co-treated with Caffeine] affects nitric oxide metabolic process] which results in decreased abundance of the compound, in Kidney (PMID 37865952)
- protocatechuic acid inhibits the reaction [[furan affects nitric oxide metabolic process] which results in increased abundance of the compound], in Hypothalamus (PMID 32758512)
- protocatechuic acid inhibits the reaction [[furan affects nitric oxide metabolic process] which results in increased abundance of the compound], in Testis (PMID 32758512)
- protocatechuic acid inhibits the reaction [[furan affects nitric oxide metabolic process] which results in increased abundance of the compound], in Epididymis (PMID 32758512)
- [Pyrethrins affects nitric oxide metabolic process] which results in increased abundance of the compound, in Testis (PMID 35678313)
- [Pyrethrins affects nitric oxide metabolic process] which results in increased abundance of the compound, in Prostate (PMID 35678313)
- [Pyrethrins affects nitric oxide metabolic process] which results in increased abundance of the compound, in Liver (PMID 35678313)
- [Pyrethrins affects nitric oxide metabolic process] which results in increased abundance of the compound, in Lung (PMID 35678313)
- [Pyrethrins affects nitric oxide metabolic process] which results in increased abundance of the compound, in Kidney (PMID 35678313)
- Quercetin inhibits the reaction [[Cyclophosphamide affects nitric oxide metabolic process] which results in increased abundance of the compound], in Kidney (PMID 34748891)
- Quercetin inhibits the reaction [[Cyclophosphamide affects nitric oxide metabolic process] which results in increased abundance of the compound], in Liver (PMID 34748891)
- [Reserpine affects nitric oxide metabolic process] which results in increased abundance of the compound, in Hippocampus (PMID 28212939)
- [Reserpine affects nitric oxide metabolic process] which results in increased abundance of the compound, in Cerebral Cortex (PMID 28212939)
- Resveratrol inhibits the reaction [[[bisphenol A co-treated with Dietary Fats] results in increased nitric oxide metabolic process] which results in decreased abundance of the compound], in Urine (PMID 31489946)
- Resveratrol inhibits the reaction [[bisphenol A results in increased nitric oxide metabolic process] which results in decreased abundance of the compound], in Urine (PMID 31489946)

Compound: Nitric Oxide (MeSH D009569)
